EC 1.1.1.169, 2-dehydropantoate 2-reductase (SABIO-RK enzyme)
Other names: (R)-pantoate:NADP+ 2-oxidoreductase; 2-oxopantoate reductase; 2-ketopantoate reductase; 2-ketopantoic acid reductase; ketopantoate reductase; ketopantoic acid reductase
Class: Oxidoreductases > Acting on the CH-OH group of donors > With NAD(+) or NADP(+) as acceptor

Reactions measured:
- NADP+ + (R)-Pantoate <-> H+ + NADPH + 2-Dehydropantoate
- 2-Dehydropantoate + 3'-NADPH <-> (R)-Pantoate + 3'-NADP+
- 2-Dehydropantoate + 3-APADPH <-> (R)-Pantoate + 3-APADP+
- 2-Dehydropantoate + NHDPH <-> (R)-Pantoate + NHDP+
- 2-Dehydropantoate + alpha-NADPH <-> (R)-Pantoate + alpha-NADP+
- 2-Dehydropantoate + tNADPH <-> (R)-Pantoate + tNADP+
- H+ + NADPH + 3-Methyl-2-oxopentanoate <-> NADP+ + 2-Hydroxy-3-methyl-n-valerate
- H+ + NADPH + alpha-Ketovaline <-> NADP+ + Hydroxyisovalerate